Pathway: nitrate reduction (assimilation)
Organism: Salmonella paratyphi B (strain ATCC BAA-1250 / SPB7)

Class: Nitrogen metabolism

Member: Cytochrome c-552, gene nrfA (SPAB_05272), UniProt A9N1R7, EC 1.7.2.2
  6 Fe(III)-[cytochrome c] + NH4(+) + 2 H2O = 6 Fe(II)-[cytochrome c] + nitrite + 8 H(+) [RHEA:13089]
  Cofactors: Ca(2+), heme c
  Location: Periplasm
  Evidence for the pathway: by sequence model
